Organism: Vibrio cholerae serotype O1 (strain M66-2)

Sub-pathway: L-threonine from L-aspartate
Step 4 of 5: Homoserine kinase, gene thrB (VCM66_2286), UniProt C3LQD5, EC 2.7.1.39
  L-homoserine + ATP = O-phospho-L-homoserine + ADP + H(+) [RHEA:13985]
  Location: Cytoplasm
  Evidence for the pathway: by sequence model

Pathway: L-threonine biosynthesis (amino-acid biosynthesis) in Vibrio cholerae serotype O1 (strain M66-2).
